polylactide-polyethylene glycol-polylactide
Mus musculus, Comparative Toxicogenomics Database, MeSH C507889

Effects on cell and tissue processes:
- [Ferrosoferric Oxide binds to polylactide-polyethylene glycol-polylactide] which results in increased response to antineoplastic agent, in Cell Line, Tumor (PMID 24935781)
